# Elongation factor 1-delta (gene EEF1D, UniProt P29692, HMDBP08368, locus 8q24.3); also called Antigen NY-CO-4, EF-1-delta

Organism: Homo sapiens
Location: Cytoplasmic
General function: Involved in translation elongation factor activity
Specific function: EF-1-beta and EF-1-delta stimulate the exchange of GDP bound to EF-1-alpha to GTP
Domains: EF-1_beta_acid (PF10587), EF1_GNE (PF00736)

## Associated metabolites
Guanosine triphosphate

## Gene Ontology
Component: eukaryotic translation elongation factor 1 complex; macromolecular complex; protein complex
Function: translation elongation factor activity; translation factor activity, nucleic acid binding; rna binding; binding; nucleic acid binding
Process: macromolecule biosynthetic process; cellular macromolecule biosynthetic process; biosynthetic process; metabolic process; translational elongation

## References
PMID 15489334, PMID 19608861, PMID 18669648, PMID 19690332, PMID 18691976, PMID 19369195, PMID 17081983, PMID 17924679, PMID 18187866, PMID 19413330, PMID 17487921, PMID 18220336, PMID 17287340, PMID 17693683, PMID 18318008, PMID 16097034, PMID 19367720, PMID 16807684, PMID 8334168, PMID 9610721